Graphical abstract
TGF-beta inhibitors in cancer therapy: a review of the TGF-beta signal transduction pathway and current developments. Shun-Ban Tai, et al. EXCLI J. 2026;25(NA). PMC13275060, F1

TGF-β pathways and their role in tumorigenesis. TGF-β signaling could transduce through canonical or non-canonical pathways. Two types of TGF-β receptors, TGF-β type I (TβRI) and type II (TβRII) receptor, are responsible for ligand binding and signaling initiation. TGF-β ligands first recognize and bind to TβRII, which trigger receptor autophosphorylation and recruit TβRI to form a heteroreceptor complex. SMAD2/3 are phosphorylated by the kinase domain of activated TβRI, followed by interaction with SMAD4 and then be translocated into the nucleus to regulate expression of target genes. Apart from TGF-β/SMAD or canonical pathway, other pathways such as MAPK/ERK, PI3K/AKT, JNK/p38, and Rho pathway could also be induced by TGF-β stimulation. TGF-β pathway plays double-edged roles in cancer. As cancer develops, TGF-β switches its role from tumor suppressor to promoter, with loss of antiproliferative and proapoptotic properties and gains of abilities which could facilitate tumor growth and invasion

Automatic matches of the figure's words to Homo sapiens gene names (unchecked): SMAD2, SMAD3, SMAD4, RHO
